MNXR151281: reaction in the MetaNetX namespace

Reaction: H(+) (MNXM1) + tetrahydrogeranylgeranyl bacteriochlorophyllide b (MNXM731681) + NADPH (MNXM738702) = NADP(+) (MNXM5) + bacteriochlorophyll b (MNXM731684)
Mass and charge balanced.
Compounds:
- H(+) (MNXM1; mnx:PROTON), H, charge 1, SMILES [H+]
- tetrahydrogeranylgeranyl bacteriochlorophyllide b (MNXM731681; metacycM:CPD-18888), C55H69MgN4O6, charge -1, SMILES C/C=C1/C2=N3C(=CC4=C(C(C)=O)C(C)=C5C=C6[C@@H](C)[C@H](CCC(=O)OC/C=C(\C)CCC[C@H](C)CCC[C@H](C)CCC=C(C)C)C7=N6~[Mg]~3(N54)N3C(=C2)C(C)=C2C(=O)[C-](C(=O)OC)C7=C23)[C@@H]1C
- NADPH (MNXM738702; chebi:57783), C21H26N7O17P3, charge -4, SMILES NC(=O)C1=CN([C@@H]2O[C@H](COP(=O)([O-])OP(=O)([O-])OC[C@H]3O[C@@H](N4C=NC5=C4N=CN=C5N)[C@H](OP(=O)([O-])[O-])[C@@H]3O)[C@@H](O)[C@H]2O)C=CC1
- NADP(+) (MNXM5; chebi:58349), C21H25N7O17P3, charge -3, SMILES NC(=O)C1=CC=C[N+]([C@@H]2O[C@H](COP(=O)([O-])OP(=O)([O-])OC[C@H]3O[C@@H](N4C=NC5=C4N=CN=C5N)[C@H](OP(=O)([O-])[O-])[C@@H]3O)[C@@H](O)[C@H]2O)=C1
- bacteriochlorophyll b (MNXM731684; metacycM:CPD-9091), C55H71MgN4O6, charge -1, SMILES C/C=C1/C2=N3C(=CC4=C(C(C)=O)C(C)=C5C=C6[C@@H](C)[C@H](CCC(=O)OC/C=C(\C)CCC[C@H](C)CCC[C@H](C)CCCC(C)C)C7=N6~[Mg]~3(N54)N3C(=C2)C(C)=C2C(=O)[C-](C(=O)OC)C7=C23)[C@@H]1C

The same reaction in each source database:
- MetaCyc RXN-17482: bacteriochlorophyll b + NADP+ <= tetrahydrogeranylgeranyl bacteriochlorophyllide b + NADPH + H+
